# The Pediocin (Pediocin) Family (TC 1.C.24)

Transporter Classification Database family. Class 1: Channels/Pores; subclass 1.C: Pore-Forming Toxins (Proteins and Peptides). Superfamily: Bacterial Bacteriocin (BB) Superfamily.

Many organisms synthesize proteins (or peptides) which are degraded to relatively small hydrophobic or amphipathic, bioactive peptides. These peptides exhibit antibiotic, fungicidal, virucidal, hemolytic and/or tumoricidal activities by interacting with membranes and forming transmembrane channels that allow the free flow of electrolytes, metabolites and water across the phospholipid bilayers. Most of these peptides appear to function in biological warfare. There are many designations given to these bioactive peptides. They include the magainins, cecropins, melittins, defensins, bacteriocidins, etc. The proteins in each family within this functional superfamily are homologous, but they exhibit little or no significant sequence similarity with members of the other families. Thus, each family may have evolved independently. However, certain common structural features observed between members of distinct families suggest that at least some of these families share a common ancestry.

Bacteriocins are bacterially produced peptide antibiotics with the ability to kill a limited range of bacteria, usually but not always those that are closely related to the producer bacterium. Many of them exhibit structural features typical of members of the eukaryotic channel-forming amphipathic peptides. That is, they are usually synthesized as small precursor proteins or peptides which are processed with proteolytic elimination of their N-terminal leader sequences, and the resultant mature peptides form one, two or more putative amphipathic transmembrane α-helical spanners (TMSs). For those with two TMSs, a characteristic hinge region that separates the two putative transmembrane segments is usually observed. A similar structural arrangement occurs in the two-TMS Cecropin A proteins (TC #1.C.17).

Many bacteriocins are encoded in operons that also encode an immunity protein and an ABC transport system (TC #3.A.1) with a protease domain at the N-terminus. The ABC systems export the bacteriocins while the protease domains cleave the N-terminal leader sequence. A few bacteriocins are exported by the type II general secretory pathway rather than by ABC-type export systems. In some cases, expression of the bacteriocin-encoding operon is induced by a bacteriocin-like peptide which acts in conjunction with a two component sensor kinase-response regulator to effect induction.

Peptide bacteriocins produced by lactic acid bacteria are categorized into two different classes according to their biochemical and genetic properties (Drider et al., 2006; Nes et al., 2007). Class I peptides are the lantibiotics, which are small, posttranslationally modified peptides that contain unusual amino acids such as lanthionine (1.C.20). Class II includes unmodified bacteriocins which are subdivided into three subclasses, namely, class IIa (pediocin-like bacteriocins), class IIb (two-peptide bacteriocins), and IIc (other [i.e., non-pediocin-like], one-peptide bacteriocins).

Class II non lanthionine-containing heat-stable bacteriocins are small membrane active peptides of less than 10 kDa characterized by a Gly-Gly-1 Xaa+1 processing site in the bacteriocin precursor, processed by the protease domain linked to the ABC-type bacteriocin export permease (e.g., TC #3.A.1.42.2). The mature bacteriocins are predicted to form amphipathic helices with varying amounts of hydrophobicity. Subgroups in Class II bacteriocins include: class IIa, Listeria-active peptides with a consensus sequence in the N-terminus of Y-G-N-G-V-X-C. Many other homologous peptides, not tabulated, are also members of this family. Pediocin PA-1 and Sakacin P are members of this family (TC #1.C.24.1.1 and 1.C.24.1.2, respectively). While Pediocin PA-1 has a C-terminal disulfide bridge, Sakacin P does not. Introducing such a bridge in Sakacin P broadened its target cell specificity and rendered it 10-20x more potent against many bacterial strains but not others. The disulfide bridge also increased its heat stability.

Many bacteriocins have been identified in addition to those tabulated in the TC system, but those listed are among the best characterized, with respect to evidence for channel formation in target bacterial membranes. Some members of the family have additional functions. For example, one member of the Pediocin family, Divergicin M35 activates K+ channels, particularly of the K(v) and BK(Ca) types and to a lesser extent the K(ATP) type. This causes K+ efflux and consequently cell death (Naghmouchi et al., 2008). Class III and IV bacteriocins (Klaenhammer, 1993) are large heat-labile proteins that function by mechanisms unrelated to those of the bacteriocins listed here.

In a review, Ríos Colombo et al. 2018 analyzed the mechanism of action and immunity of class IIa bacteriocins which act on the membranes of Gram-positive bacterial cells, dissipating the transmembrane electrical potential by forming pores.The mannose phosphotransferase system (man-PTS) is the receptor for class IIa bacteriocins and the membrane composition influences their activities. A model suggests that the non-specific binding of the bacteriocin to the negatively charged membrane of target bacteria facilitates the specific binding to the receptor protein, altering its functionality and forming an independent pore in which the bacteriocin is inserted in the membrane. An immunity protein could specifically recognize and block the pore (Ríos Colombo et al. 2018).

Pediocin-like bacteriocins, also designated class IIa bacteriocins, are ribosomally synthesized antimicrobial peptides targeting species closely related to the producers. They act on the cytoplasmic membranes of Gram-positive cells by dissipating the transmembrane electrical potential through pore formation with the mannose phosphotransferase system (man-PTS) as the target/receptor. Bacteriocin-producing strains also synthesize a cognate immunity protein that protects them against their own bacteriocins. Zhu et al. 2022 reported the cryo-EM structure of the bacteriocin-receptor-immunity ternary complex from Lactobacillus sakei. The complex structure reveals that pediocin-like bacteriocins bind to the same position on the Core domain of the man-PTS, while the C-terminal helical tails of bacteriocins delimit the opening range of the Core domain away from the V-motif domain to facilitate transmembrane pore formation. Upon attack of bacteriocins from the extracellular side, the man-PTS exposes its cytosolic side for recognition of the N-terminal four-helix bundle of the immunity protein. The C-terminal loop of the immunity protein then inserts into the pore and blocks leakage induced by bacteriocins (Zhu et al. 2022).

The generalized transport reaction catalyzed by channel-forming amphipathic peptides is:

Small solutes, electrolytes and water (in) small solutes, electrolytes and water (out)